Carbamazepine
Homo sapiens, Comparative Toxicogenomics Database, MeSH D002220

Carbamazepine affects the expression of mRNA:
- AACS, AAK1, AARS1, ABCA1, ABCA6, ABCC10, ABCF1, ABRACL, ABTB3, ACKR3, ACOT13, ACOT9, ACP2, ACSBG1, ACSL1, ACSL3, ACSM3, ACTC1, ACTG2, ACTMAP, ACTN1, ACYP1, ADAM19, ADAM28, ADAM9, ADAMTS5, ADGRF4, ADGRG6, ADGRL4, ADGRV1, ADI1, ADM, ADM5, ADPGK, ADRA2A, ADSS1, AEN, AFDN-DT, AGA, AGO1, AHNAK2, AHR, AHRR, AIMP1, AJUBA, AKAP12, AKR1A1, AKR1B10, AKR1C3, ALDH2, ALDOA, AMOTL1, AMOTL2, ANK1, ANKFY1, ANKH, ANKRD10, ANKRD16, ANKRD26, ANKRD27, ANKRD28, ANKRD33B, ANKRD35, ANO6, ANTXR2, ANXA1, ANXA11, ANXA3, ANXA4, ANXA5, AP1M2, APBB2, APCDD1, APEH, APLP2, APOBEC3B, AQP11, AQP3, ARHGAP15, ARHGAP18, ARHGAP19, ARHGEF10L, ARHGEF12, ARHGEF19, ARIH2, ARL4C, ARL8B, ARLN, ARRDC3, ARRDC4, ARSD, ART5, ASAH1, ASB13, ASCC3, ASF1B, ASNS, ASXL3, ATCAY, ATF3, ATG12, ATL2, ATP13A4, ATP1A2, ATP1B1, ATP2B2, ATP2C1, ATP6V0D1, ATP6V0E1, ATPSCKMT, ATXN1, AURKC, AXIN2, AXL, B3GALT2, B3GALT5-AS1, B3GALT6, B4GALT4, B4GALT7, BAALC, BAG2, BAG3, BASP1, BAX, BAZ1A, BCAS4, BCAT1, BCAT2, BCKDHA, BEND3, BEND4, BEX1, BHLHE40, BICRAL, BIK, BIVM, BLOC1S2, BMP2K, BMP6, BNIP3, BOK, BPNT2, BRD3, BRD8, BTBD6, BTN2A2, BTRC, BUB1B, C11orf58, C11orf96 (PMID 25979313)
- C12orf75, C12orf76, C14orf132, C14orf39, C15orf61, C19orf33, C1RL, C6orf132, CA11, CACHD1, CACNA1A, CACNA2D2, CADM1, CALD1, CALN1, CAMK2D, CAMK2N1, CAMKV, CAND2, CAP2, CAPN12, CAPN2, CAPN6, CARHSP1, CARS1, CASP3, CAV1, CAV2, CAVIN1, CAVIN3, CBLN1, CBX2, CCDC28B, CCDC3, CCDC77, CCL26, CCM2L, CCN2, CCNB2, CCNG2, CCNY, CD1D, CD200, CD24, CD2AP, CD44, CD48, CD55, CD83, CD99L2, CDC16, CDC25C, CDC42BPA, CDC42EP3, CDC45, CDCA3, CDCA8, CDH17, CDK12, CDK5RAP2, CDKN1A, CDKN2B, CDON, CDS2, CELSR2, CEMIP2, CENATAC, CENPBD1P, CENPE, CENPF, CENPH, CENPU, CENPV, CEP126, CEP57, CEPT1, CERCAM, CERS2, CFAP184, CFAP96, CFL2, CHAC1, CHIC2, CHMP2A, CHMP2B, CHMP3, CHORDC1, CHRDL1, CHRNA3, CHRNA9, CHST15, CHST2, CHST8, CHTOP, CIART, CIB2, CINP, CIPC, CITED2, CKB, CKMT2-AS1, CLDN3, CLDN6, CLDN7, CLEC3A, CLIP3, CLIP4, CLN5, CLTC, IFT38, CMTM5, CMTR1, CNBP, CNKSR3, CNMD, CNN1, CNN3, CNPY1, CNPY4, COA1, COBL, COCH, COL12A1, COL16A1, COL18A1, COL1A1, COL26A1, COL4A1, COL4A2, COL9A1, COL9A3, COLGALT2, COMMD3, COMMD9, COTL1, COX10, COX7C, CPEB4, CPPED1, CPSF7, CPT2, CRB2, CREB3, CREB5, CREBL2, CRIM1, CRNDE, CRYGC, CRYM, CSGALNACT1 (PMID 25979313)
- CST6, CTCFL, CTNS, CTSB, CTSH, CTSK, CXCL13, CXorf58, CYB5B, CYB5D2, CYB5R4, CYFIP2, CYP1A1, CYP26A1, CYP27C1, CYP4X1, CYTL1, DAG1, DAGLB, DARS1, DAZL, DCAF10, DCDC2, DDAH1, DDB1, DDIT3, DDIT4L, DDT, DDX25, DDX39A, DDX55, DEFA6, DENR, DGLUCY, DHPS, DHRS1, DHTKD1, DIAPH2, DISP1, DLK1, DLK2, DLX4, DLX5, DLX6, DMAC1, DMKN, DNAAF1, DNAAF10, DNAAF4, DNAJC12, DNMBP, DPPA4, DPY30, DRAM1, DRC9, DSE, DTL, DUSP14, DYNLT3, DYRK3, E2F8, EBP, ECHDC1, EDEM1, EDN3, EEF1A1, EEF2K, EEIG2, EFR3A, EFS, EHMT2, EID1, EIF4E3, ELAC1, ELF4, ELL3, ELP2, ELP4, EMG1, EMP1, ENO3, ENOX1, ENOX2, ENTREP2, ENY2, EOMES, EPB41L4A-AS1, EPHA1, EPHA2, EPHA6, EPHX3, EPOP, EPS15, EPSTI1, ERBB3, ERCC6L, ERICH1, ERICH3, ERP27, ERRFI1, ESRP1, ESRRG, ESYT1, ETFB, ETFDH, ETV1, ETV5, EWSR1, EXOSC9, EXT2, EYA1, EYA2, EYA4, F2RL1, FABP7, FADS1, FAIM, FAM107A, FAM107B, FAM110A, FAM110C, FAM13B, FAM149A, FAM149B1, FAM162A, FAM162B, FAM204A, MIMS2, FAM221A, SACK1D, FANCD2, FANCI, FAXDC2, FBLN2, FBXL17, FBXO17, FBXO21, FBXO22, FBXO5, FBXW4, FDFT1, FDXR, FEN1, FEZ2, FGF14-AS2, FGF18, FGF4, FHDC1, FHL2, FIG4 (PMID 25979313)
- FILIP1, FIRRM, FLCN, FLNB, FLNC, FLRT2, FN1, FNBP1L, FNDC3B, FNDC5, FNIP2, FOXA2, FOXC1, FOXD1, FOXH1, FOXK2, FOXP2, FOXQ1, FOXRED1, FPGT, FRAT1, FRAT2, FREM1, FRMD6, FTH1, FUBP1, FXYD5, FXYD6, FZD2, FZD8, G2E3, GABBR2, GABRA5, GABRA6, GABRB2, GAD1, GADD45B, GADD45G, GALNT1, GALNT13, GALNT14, GALNT2, GALNT3, GALNT7, GAPT, GARIN1B, GARIN5A, GAS2, GASK1B, GATA3, GATAD2B, GATM, GBGT1, GCA, GCNT1, GDF15, GDPD2, GFPT2, GFRA1, GFRA2, GGA2, GGCX, GINS2, GINS3, GJB2, GLA, GLDN, GLRX2, GLS2, GLUD2, GLYATL1, GMEB2, GMPR2, GNA12, GNA14, GNG11, GNG12, GNG3, GNS, GOSR2, GPAT3, GPBP1L1, GPC3, GPC6, GPCPD1, GPHN, GPR160, GPR87, GPRC5C, GPT2, GPX8, GRB14, GREM2, GRHL2, GRM2, GSDMB, GSTO2, GSTZ1, GTPBP2, GUCA1A, GULP1, GUSB, H1-0, H1-10, H2AZ2, H3-3B, HACD1, HACL1, HAX1, HDAC1, HDDC3, HEG1, HERC4, HERC5, HESX1, HEXB, HGSNAT, HHIP, HILPDA, HJURP, HK1, HLA-DPB1, HMOX1, HMX2, HNRNPL, HNRNPU, HOXA1, HS2ST1, HS3ST1, HSD17B4, HSPA1A, HSPA2, HSPA4L, HSPB8, HSPH1, ID1, IDH3A, IDI1, IDS, IER2, IFFO2, IFI16, IFIT5, IFRD1, IFT22, IFT57, IGBP1, IGF2BP3, IGF2R, IGFBP5 (PMID 25979313)
- IGFBP6, IGFBP7, IGSF9B, IK, IL11, IL13RA1, IL27RA, IL4R, IL7R, IMMP2L, IMPDH1, IMPDH2, INHBE, INPP1, INPP5D, INSIG1, INTS2, IPO5, IPO9, IRAK1, IRF2BP2, IRX2, IRX3, IRX5, ISCU, ISG20, ISL1, ITGAV, ITGB5, ITM2B, ITPR2, ITPRIPL2, IVNS1ABP, JAKMIP1, JDP2, JPT2, JUNB, ANOS1, KANK4, KANSL3, KBTBD3, KBTBD7, KCMF1, KCNA5, KCNE5, KCNG3, KCNJ12, KCNJ8, KCNK1, KCNK12, KCNN1, KCTD2, KDELR2, KDM1A, KDM3A, KDM5B, KDM7A, KDSR, KHDRBS1, KHDRBS3, KHNYN, KIF13B, KIF15, KIF20A, KIF3B, KIFC1, KIRREL3, KITLG, KLF10, KLF15, KLF2, KLF6, KLHL22, KLHL4, KLHL5, KLK7, KNTC1, KPNA1, KRT10-AS1, KRTCAP3, L1CAM, LAIR2, LAMB1, LAMC1, LARP1B, LARP7, LARS1, LAS1L, LATS2, LCMT1, LCP1, LDB3, LEMD1, LGALS1, LGI1, LHFPL6, LHX5, LIFR, LIG1, LILRA5, LIN28A, LINGO1, LITAF, LMCD1, LMNA, LMO1, LMO4, LONP2, LOXL1, LOXL3, LPAR6, LPCAT1, LPCAT4, LPIN2, LPP, LRATD2, LRCH1, LRP11, LRP1B, LRP2, LRP4, LRPAP1, LRRC34, LRRC4, LRRC4C, LRRC8A, LRRC8B, LRRTM1, LSM14A, LTA4H, LTBP2, LUZP1, LYRM1, MACC1, MACROD1, MAD2L2, MAFB, MAFF, MAGI2-AS3, MAL2, MAMDC2, MAN1C1, MAP3K21, MAP4K1, MAP7, MAP9, MAPK1, MAPKAP1, MAPKAPK2, MAPKAPK5-AS1 (PMID 25979313)
- MARCHF1, MARCHF5, MARCHF7, MARS1, MARVELD3, MBNL1, MCAM, MCF2L, MCHR1, MCM3, MCM3AP-AS1, MCM6, MCTP1, MCUB, MCUR1, MDFIC, MDM2, ME1, MEGF10, MEIOC, MEOX1, MEP1A, MESP1, METTL22, MFAP1, MFGE8, MFSD1, MGAT4A, MGLL, MGST1, MICAL2, MICB, MID1, MIF, MIR1915HG, MIR210HG, MIR7-3HG, MITF, MIXL1, MKI67, MLLT3, MLPH, MMAB, MMP1, MMP10, MMP9, MNX1, MOCOS, MOXD1, MPC1, MPP2, MPZ, MRAP2, MREG, MRGPRF, MRM3, MRPL16, MRPL9, MRPS14, MRPS22, MSRA, MSRB3, MSX1, MSX2, MTA3, MTDH, MTG1, MTHFD1L, MXRA5, MYADM, MYD88, MYL4, MYL7, MYL9, MYLK, MYO1C, MYO5A, MYOF, MYT1L, NABP1, NAMPT, NAP1L4, NARF, NARS1, NARS2, NASP, NBEAL2, NBL1, NCAPD3, NCAPG2, NCOA4, NCOA6, NCOR1, NDFIP1, NDST3, NDST4, NDUFAF7, NDUFAF8, NEBL, NEDD1, NEK6, NELFCD, NETO2, NEUROD1, NEXN, NFE2L1, NFE2L2, NFIA, NFIL3, NFXL1, NGLY1, NHLH1, NHSL1, NIBAN1, NID1, NIM1K, NME3, NME5, NMNAT2, NMRAL1, NNAT, NOA1, NOL12, NOL4, NOL4L, NOTCH2, NOX4, NPFFR2, NPR2, NPR3, NPRL3, NR1D2, NRGN, NRM, NRXN3, NSMCE4A, NTN5, NTRK1, NUAK1, NUAK2, NUDCD1, NUDT19, NUDT4, NUP214, NUP62CL, NXPH1, NXPH3, OAZ2, OCIAD2, ODC1 (PMID 25979313)
- ODF2, OLFM3, OLFML2A, OLFML3, OLIG2, OMA1, ORAI1, OSCP1, OSR2, OTX2, OVOL2, OXSM, OXTR, PADI3, PAFAH1B3, PAG1, PAGE4, PAGR1, PAK3, PAN2, PANK2, PANX1, PAQR9, PASK, PATJ, PATL1, PAX7, PBX3, PCDHB10, PCDHB12, PCK2, PCLAF, PCLO, PCYOX1L, PDCD4, PDE2A, PDE5A, PDE6D, PDE9A, PDGFA, PDGFC, PDK1, PDK3, PDP1, PEA15, PENK, PET117, PEX11G, PEX3, PFKFB3, PFKFB4, PGK1, PHACTR2, PHKA2, PHLDA1, PHLDA2, PHLDA3, PHLDB2, PIAS3, PIERCE1, PIEZO1, PIEZO2, PIGA, PIGG, PIGH, PIH1D1, PIPOX, PIR, PKIA, PLA2G3, PLA2G7, PLAGL1, PLAT, PLAU, PLCL2, PLCXD3, PLEKHA6, PLEKHA7, PLK2, PLPP2, PLPP5, PLPPR5, PLS1, PLS3, PLXNA2, PLXNA4, PLXNB2, PLXND1, PM20D2, PNRC1, PODXL, POLA1, POLD3, POLR1D, POLR3H, POMC, POPDC3, POU4F1, PPAT, PPEF1, PPFIA4, PPIA, PPL, PPM1B, PPM1G, PPM1J, PPM1N, PPP1R14A, PPP1R17, PPP1R35, PPP3R2, PPP6R3, PRDM4, PRDX5, PREPL, PRKAB2, PRKAG2-AS1, PRKD2, PRMT5, PRNP, PRPSAP1, PRR36, PRSS23, PRTG, PRUNE2, PSPH, PTCHD4, PTGFRN, PTGR1, PTGR3, PTP4A1, PTPN14, PTPRF, PTPRZ1, PURA, PXN, PXYLP1, QSOX2, QTRT1, RAB17, RAB20, RAB22A, RAB23, RAB25, RAB26, RAB31, RAB34, RAB3IP, RAB6B, RABEP1 (PMID 25979313)
- RABGAP1L, RABL6, RAD51C, RAP1GDS1, RAP2A, RAPGEF5, RARRES2, RASD1, RASGRP2, RASL12, RBBP4, RBBP6, RBBP7, RBM12, RBM14, RBM15, RBM3, RBMS2, RBMX, RBP1, RD3, RDH14, REC8, REPS1, RER1, RETREG1, REXO2, RFC1, RFK, RFTN1, RFX5, RFX6, RGL1, RGMA, RGS10, RGS13, RHBDL3, RHOBTB3, RHOD, RIOK3, RIPOR2, RLN2, RNASE1, RNASEH2C, RNASET2, RND2, RND3, RNF150, RNF170, RNF44, RNFT1, RNPS1, RPL15, RPL28, RPL3, RPL39L, RPP30, RPS27L, RPS6KA3, RPUSD2, RRAGC, RRM2, RRM2B, RSPO3, RSRC2, RTL5, RTN4, RUBCN, S100A10, S100A11, S100A16, SALL1, SALL3, SAMD13, SAMD4A, SAMSN1, SAP130, SAP30L, SATB2, SC5D, SCFD2, SCG5, SCGB3A2, SCRG1, SCUBE2, SDC2, SDCCAG8, SDR39U1, SEC24A, SEC31A, SEC61A1, SEC61A2, SEL1L, SEMA3G, SEMA4D, SEMA5A, SEMA5B, SEMA6D, SEMG1, SENP2, SERTM1, SESN1, SESN2, SF3A3, SFN, SFRP1, SFT2D1, SFXN3, SFXN4, SGK1, SGMS1, SGSM3, SGTB, SH2D2A, SH2D3A, SH3BGR, SH3BP5, SH3D19, SH3RF1, SH3RF3, SHANK2, SHC1, SHC3, SHISA2, SHISA6, SHISAL1, SHMT2, SHROOM3, SIGIRR, SIK1, SIK3, SIPA1L2, SIX1, SIX3, SIX3-AS1, SIX4, SKA2, SKAP2, SKP1, SLC12A2, SLC13A3, SLC16A2, SLC16A9, SLC17A5, SLC18A2, SLC19A2, SLC1A1, SLC1A4, SLC23A2, SLC25A12 (PMID 25979313)
- SLC25A46, SLC25A51, SLC28A2, SLC2A3, SLC31A2, SLC35B1, SLC35D1, SLC35D2, SLC35F6, SLC35G2, SLC37A4, SLC39A10, SLC39A2, SLC3A2, SLC48A1, SLC49A4, SLC4A7, SLC5A3, SLC61A1, SLC66A2, SLC67A1-AS, SLC6A3, SLC6A8, SLC7A1, SLC7A11, SLC7A3, SLC7A5, SLC7A6, SLC7A7, SLC9A6, SLC9A9, SLFN13, SLIT2, SLITRK1, SLITRK5, SLX4, SMAD3, SMAD7, SMAGP, SMAP1, SMC4, SMIM14, SMIM15, SMIM24, TZMP1, SMYD2, SNAI2, SNHG1, SNHG16, SNRNP48, SNRNP70, SNRPA, SNTB1, SNTB2, SNX19, SOCS2, SOCS3, SORBS1, SORCS1, SORL1, SOST, SOWAHC, SOX13, SOX15, SOX17, SP3, SP5, SPAG4, SPAG5, SPARC, SPATS1, SPATS2L, SPINK2, SPINT2, SPIRE1, SPNS1, SPOCK2, SPP1, SPPL2A, SPPL2C, SPPL3, SPRED1, SPRED2, SPRING1, SPSB1, SPTSSA, SQSTM1, SRD5A3, SRPRB, SRPX, SRRT, SRSF1, SRSF2, SRSF8, SRXN1, SS18L2, SSBP2, SSH1, SSPN, SSR1, SSRP1, SST, SSX2IP, ST6GAL1, ST6GALNAC3, ST6GALNAC5, STAC, STAP2, STARD13, STBD1, STC1, STC2, STEAP1, STIMATE, STK17A, STK26, STK40, STOM, STX3, SUCNR1, SUCO, SULF2, SUSD2, SV2A, SYNE4, SYNGR1, SYNGR3, SYNJ1, SYNM, SYS1, SYTL2, SYTL5, TAB3, TAC1, TAC3, TACC2, TACC3, TACSTD2, TAF1D, TAF4B, TAF7, TAGLN, TAGLN2, TANC1, TAOK3, TARS2, TAX1BP3, TBC1D30, TBC1D5, FYRD1 (PMID 25979313)
- TBXT, TCF7, TCF7L1, TEAD4, TENT5A, TENT5C, TES, TESMIN, TET1, TFAP2C, TFB1M, TFPI2, TGFBI, TGFBR2, TGIF1, THAP9-AS1, THBS1, THBS2, THBS3, THBS4, THEM4, THNSL2, THSD7B, TIAM2, TIGAR, TIMM17A, TIMM22, TIMP2, TKTL1, TLX2, TM4SF1, TM9SF1, TMBIM1, TMC7, TMCO1, TMCO6, TMEM126A, TMEM127, TMEM135, TMEM144, TMEM17, TMEM18, FAABTP, TMEM268, CDC50B, TMEM41B, TMEM47, TMEM65, TMPO-AS1, TMPRSS11E, TMPRSS13, TMSB10, TMSB15A, TMTC3, TNC, TNFRSF10A, TNFRSF10D, TNFRSF11B, TNFRSF12A, TNFRSF19, TNFRSF21, TNFSF4, TNMD, TNNC2, TNNI3, TNNT1, TOLLIP, TOMM20, TOMM40L, TOP1MT, TOPBP1, TOX2, TP53I11, TP53I3, TP53INP1, TPGS2, TPI1, TPM1, TPP1, TRAM2, TRAM2-AS1, TRAPPC6A, TRBC2, TRHDE, TRHDE-AS1, TRIAP1, TRIB3, TRIM22, TRIM24, TRIM9, TRMO, TRMT112, TRMT9B, TRNP1, TRPM3, TSEN15, TSHZ1, TSHZ3, TSPAN11, TSPAN13, TSPAN2, TSPAN33, TTC29, TTC32, TTLL6, TUBB6, TUFT1, TUNAR, TXNDC16, TXNIP, TXNRD2, TYRO3, UBASH3B, UBE2B, UBE2D4, UBE2E1, UBE2F, UBE2J1, UBE2L6, UBE2T, UBE4B, UBR5, UCP2, UFM1, UGGT2, UNC5B, UNC5C, UPF3B, UPP1, UQCR10, UROS, USHBP1, USP1, USP13, USP30, USP40, USP44, USP46, USP53, UST, VARS1, VASH2, VAT1L, VCAN, VEGFD, VLDLR, VPS26A, VPS33B, VPS35, VRK1 (PMID 25979313)
- VWDE, WARS1, WDHD1, WDR54, WDR59, WDR5B, WDR6, WDR73, WDR76, WFDC2, WLS, WNT10B, WNT8A, WSCD2, WT1, WTIP, WWC2, WWC3, WWOX, WWTR1, XBP1, XPA, XPOT, XRCC1, YAF2, YAP1, YARS1, YBEY, ZBED5, ZC3H4, ZCCHC14, ZCCHC2, ZCCHC7, ZCCHC8, ZDHHC24, ZDHHC3, ZFAS1, ZFP36, ZFP36L2, ZFP62, ZFR2, ZIC2, ZIC3, ZMAT3, ZMYND8, ZNF106, ZNF16, ZNF217, ZNF227, ZNF236, ZNF321P, NOAZFP, ZNF385B, ZNF385C, ZNF395, ZNF410, ZNF436, ZNF436-AS1, ZNF557, ZNF581, ZNF624, ZNF653, ZNHIT3, ZSCAN5A, ZYG11B (PMID 25979313)
- ABCC4, ABL2, ACIN1, ACTA1, ACVR1, ACVR1B, ACVR2B, ADCY6, ADCY9, AGGF1, AGO2, AGO3, AGO4, AIFM1, AKT1, AKT2, ALAS2, APAF1, AQR, ARAF, ARHGAP26, ARHGEF2, ARHGEF3, ARHGEF7, ARNT, ASAP1, ASH2L, ASL, ATF2, ATF4, AZIN1, BACH1, BARD1, BCL2L1, BCL2L11, BID, BMP4, BRAF, BRIP1, CALM1, CAPN10, CASP10, CASP2, CASP6, CASP8, CBL, CBR1, CBS, CCN1, CCND3, CCNE1, CCNE2, CCNF, CCNH, CDC6, CDC7, CDH1, CDK2, CDK5, CDK6, CDK7, CDKN1B, CDT1, CEBPB, CFLAR, CHDH, CHEK1, CHKA, CHKB, CMPK2, CPSF6, CREB3L4, CSNK2A1, CSNK2A2, CSTF2, CSTF3, CTBP2, CTH, CTNNB1, CTPS1, CTPS2, CUL3, CXCL8, CYCS, DBT, DCTPP1, DDR1, DDX5, DFFA, DHFR, DKK1, DNAJA1, DNAJA2, DNAJA3, DNAJB1, DNAJB14, DNAJB4, DNAJB6, DNAJB9, DNAJC10, DNAJC11, DNAJC15, DNAJC18, DNAJC21, DNAJC5, DNAJC6, DNAJC7, DNAJC8, DNAJC9, DPYSL2, DTYMK, DUSP1, DUT, E2F1, E2F2, E2F5, EIF1, EIF1AX, EIF2A, EIF2AK1, EIF2AK3, EIF2AK4, EIF2B1, EIF2S1, EIF2S2, EIF3A, EIF3B, EIF3C, EIF4A1, EIF4A2, EIF4EBP1, EIF4G1, EIF4G3, EIF5, ELF2, ELF3, ELOVL2, ENDOG, ENPP1, ENTPD4, ENTPD5, ENTPD7, EPN2, EPN3, EPO, ERN1, FANCB, FANCC, FANCF, FANCG (PMID 24752500)
- FANCL, FANCM, FAS, FER, FGFR1, FNBP1, FOS, FOXA1, FOXO1, FOXO3, FRS2, FTCD, FZD3, FZD4, FZD5, FZD6, FZD7, GAB1, GAB2, GADD45A, GARS1, GART, GATA4, GCLC, GCLM, GIT2, GLDC, GLYCTK, GNA13, GNAQ, GNAS, GNB5, GNG4, GOT1, GPLD1, GPX2, GRB10, GSK3B, GSTT1, GTF2H4, GTF2H5, HAT1, HBEGF, HERPUD1, HMGB1, HNF1A, HNRNPD, HRAS, ICAM1, IGF1R, IGFBP1, IGFBP3, IKBKG, IL1R1, INSR, IRS1, ITGA2, ITGB1, JUN, KAT6B, KRAS, MAGI1, MAOA, MAOB, MAP2K3, MAP2K5, MAP2K6, MAP3K7, MAP4K4, MAPK13, MAPK14, MAPK8, MCM7, MED10, MED13, MED13L, MED14, MED17, MED30, MED31, MED6, MEF2A, MKNK2, MRAS, MTHFD2, MXD1, MYC, NAPEPLD, NCOA3, NQO1, NR0B2, NR2F1, NR2F2, NR2F6, NR3C1, NR6A1, NRAS, PAK2, PARP1, PCK1, PDPK1, PIK3C2A, PIK3CA, PIK3CD, PIK3R1, PIK3R2, PIK3R3, PLA2G12A, PLCG1, POLE3, POLE4, POLG, POLH, POLQ, POLR2F, POLR3A, POLR3D, POU2F1, PPARG, PPARGC1A, PPP1CB, PPP1R14B, PPP1R15A, PPP1R7, PPP2R1B, PPP2R2A, PPP2R2C, PPP2R5A, PPP2R5C, PRKACB, PRKCA, PRKCI, PRKD3, PSAT1, PSMF1, PTEN, PTK2, RACK1, RAD50, RAD51, RASA1, RB1, RELA, REV3L, RHOB, RHOQ, RHOT2, ROCK1, ROCK2, RPA1 (PMID 24752500)
- RPA2, RPS6KA1, RRAS2, SARS1, SAT1, SAT2, SERPINE1, SH3GLB1, SHMT1, SIN3A, SLC19A1, SMAD4, SOCS6, SOCS7, SOD2, SOS1, SOS2, SRC, STAT1, STAT3, STAT5B, STAT6, STMN1, SUV39H1, TAF3, TAF9B, TANK, TASOR, TCF3, TCF7L2, TDRD7, TFDP1, TJP1, TK1, TK2, TNFRSF10B, TNFRSF1A, TP53, TSC1, TUBA1A, TUBA1C, TUBA3C, TUBB3, TUBB4B, TXNRD1, UCK2, UNG, VCL, VEGFA, XIAP, YWHAB, YWHAQ (PMID 24752500)
- HLA-DOA, HLA-DQB1, HLA-G, MR1 (PMID 25811541)

Carbamazepine results in increased expression of mRNA:
- ABCA6, ABCB7, ABCG2, CYB5A, CYP1A1, CYP1A2, CYP2A6, CYP2B6, CYP2B7P, CYP2C19, CYP2C8, CYP2C9, CYP39A1, CYP3A43, CYP3A7, CYP4F3, EPHX1, GSTA1, GSTZ1, MAOA, MAOB, NAT1, NAT2, NR1I2, NR1I3, NR3C1, NR3C2, POR, SLC10A1, SLC16A2, SLC23A2, SLC25A15, SLC38A3, SLC6A16, SLCO1A2, SLCO1B1, SLCO1B3, SLCO2B1, SULT1A, UGT1A, UGT2B15, UGT2B28 (PMID 17112801)
- MIR155, MIR18A, MIR21 (PMID 29644860)
- ABCB1, ABCC2 (PMID 15371980)
- ATF4, DDIT3 (PMID 24752500)
- CYP11B2 (PMID 19566492)
- CYP3A4 (PMID 10219967)
- CYP3A5 (PMID 12673034)
- HMOX1 (PMID 25091725)
- SOX9 (PMID 37505509)
- TMPRSS2 (PMID 32808185)
- UGT1A1 (PMID 27413119)

Carbamazepine results in decreased expression of mRNA:
- AMH, CYP11A1, INHBB, LIN28A, POU5F1, STAR (PMID 37505509)
- FADS2, LDLR, PCSK9, SCD, SREBF2 (PMID 21123845)
- CCND1, ESR1 (PMID 16965676)
- CYP17A1, HMGCR (PMID 19566492)
- ERBB2 (PMID 17147113)
- PLA2G4A (PMID 15312812)
- SLC22A5 (PMID 17112801)

Carbamazepine results in decreased activity of protein:
- CYP1A1, PPP1R12A, PTK2 (PMID 24352538)
- ABCB11, CYP3A4 (PMID 39023798)
- CYP17A1, HSD3B2 (PMID 15730543)
- HDAC3, HDAC7 (PMID 15850602)
- ABCB1 (PMID 18408562)
- HMBS (PMID 6132132)
- PON1 (PMID 28032682)

Carbamazepine results in increased expression of protein:
- ABCB1 (PMID 16842400)
- ABCC2 (PMID 15371980)
- AMH (PMID 37505509)
- CYP2B6 (PMID 14977870)
- CYP3A4 (PMID 22524704)
- DDIT3 (PMID 24752500)
- H2AX (PMID 36995427)
- SHBG (PMID 11148232)

Carbamazepine results in increased activity of protein:
- CYP3A4, NR1I2 (PMID 12065438)
- EIF2AK3, NFE2L2 (PMID 24752500)
- CYP2C9 (PMID 19202563)
- HSF1 (PMID 34170685)
- UGT1A1 (PMID 27413119)

Carbamazepine results in decreased expression of protein:
- CCND1, ERBB2, ESR1 (PMID 16965676)
- IL6 (PMID 10467277)
- PLA2G4A (PMID 15312812)

Carbamazepine results in decreased expression of:
- NEUROG1, RELN, TUBB3 (PMID 25524013)

Carbamazepine results in increased secretion of protein:
- GZMB, IFNG (PMID 29644860)

Carbamazepine affects the activity of protein:
- AKR1D1 (PMID 39988211)

Carbamazepine results in increased mutagenesis of gene:
- PIGA (PMID 36995427)

Carbamazepine affects the activity of protein mutant form:
- SCN9A (PMID 19557861)

Carbamazepine binds to protein:
- TTR (PMID 29427707)

Interactions in context:
- ABCB1 gene polymorphism affects the susceptibility to Carbamazepine (PMID 16753003)
- ABCB1 protein affects the susceptibility to Carbamazepine (PMID 14749549, 17376120)
- ABCB1 protein affects the transport of Carbamazepine (PMID 17376120)
- ABCC2 gene SNP affects the susceptibility to Carbamazepine (PMID 20216337)
- ABCC2 protein results in increased transport of Carbamazepine (PMID 20216337)
- [Carbamazepine co-treated with Lamotrigine] results in increased secretion of AMH protein (PMID 37505509)
- Carbamazepine inhibits the reaction [Dihydrotestosterone results in increased activity of AR protein] (PMID 28728110)
- benzyloxycarbonylleucyl-leucyl-leucine aldehyde inhibits the reaction [Carbamazepine results in decreased expression of CCND1 mRNA] (PMID 16965676)
- benzyloxycarbonylleucyl-leucyl-leucine aldehyde inhibits the reaction [Carbamazepine results in decreased expression of CCND1 protein] (PMID 16965676)
- CHRNA2 gene mutant form affects the susceptibility to Carbamazepine (PMID 19383498)
- Carbamazepine binds to [CHRNA4 protein binds to CHRNB2 protein] (PMID 12110613)
- [CYP1A2 protein co-treated with CYP2C9 protein co-treated with CYP3A4 protein co-treated with CYP2D6 protein co-treated with CYP2C19 protein] affects the susceptibility to Carbamazepine (PMID 23397584)
- [Carbamazepine results in increased activity of NR1I3 protein alternative form] which results in increased expression of CYP2B6 mRNA (PMID 17041008)
- [Carbamazepine results in increased activity of NR1I3 protein] which results in increased expression of CYP2B6 mRNA (PMID 17041008)
- CYP2B6 protein results in increased susceptibility to Carbamazepine (PMID 36995427)
- CYP2C8 protein affects the metabolism of Carbamazepine (PMID 15286053, 15915352)
- CYP2C8 protein results in increased metabolism of Carbamazepine (PMID 12464242)
- Probenecid promotes the reaction [CYP2C8 protein affects the metabolism of Carbamazepine] (PMID 15915352)
- CYP2C9 protein affects the metabolism of Carbamazepine (PMID 15286053)
- Carbamazepine promotes the reaction [CYP3A4 protein results in increased metabolism of and results in decreased abundance of Quetiapine Fumarate] (PMID 16390352)
- [Carbamazepine results in increased expression of CYP3A4 protein] which results in decreased abundance of Ethinyl Estradiol (PMID 22524704)
- [Carbamazepine results in increased expression of CYP3A4 protein] which results in decreased abundance of Midazolam (PMID 22524704)
- CYP3A4 protein affects the metabolism of Carbamazepine (PMID 15286053, 15915352)
- CYP3A4 protein results in increased metabolism of Carbamazepine (PMID 12606595, 19255940)
- [CYP3A4 protein results in increased metabolism of Carbamazepine] which results in increased chemical synthesis of carbamazepine epoxide (PMID 12606595)
- Felbamate affects the reaction [[CYP3A4 protein results in increased metabolism of Carbamazepine] which results in increased chemical synthesis of carbamazepine epoxide] (PMID 12606595)
- NR3C1 protein promotes the reaction [Carbamazepine results in increased expression of CYP3A4 mRNA] (PMID 10219967)
- Probenecid promotes the reaction [CYP3A4 protein affects the metabolism of Carbamazepine] (PMID 15915352)
- EPHX1 gene SNP affects the susceptibility to Carbamazepine (PMID 19620853)
- EPHX1 protein affects the susceptibility to Carbamazepine (PMID 26555147)
- Carbamazepine results in increased degradation of and results in decreased expression of ERBB2 protein (PMID 17147113)
- benzyloxycarbonylleucyl-leucyl-leucine aldehyde inhibits the reaction [Carbamazepine results in decreased expression of ESR1 mRNA] (PMID 16965676)
- benzyloxycarbonylleucyl-leucyl-leucine aldehyde inhibits the reaction [Carbamazepine results in decreased expression of ESR1 protein] (PMID 16965676)
- GSTM1 gene mutant form results in increased susceptibility to Carbamazepine (PMID 17465707)
- HLA-A gene polymorphism affects the susceptibility to Carbamazepine (PMID 21428769)
- HLA-A gene SNP affects the susceptibility to Carbamazepine (PMID 16538176)
- HLA-B gene polymorphism affects the susceptibility to Carbamazepine (PMID 18855540, 19694795, 19915237)
- HLA-B gene SNP affects the susceptibility to Carbamazepine (PMID 16538176)
- HLA-E gene SNP affects the susceptibility to Carbamazepine (PMID 16538176)
- HSPA1A gene SNP affects the susceptibility to Carbamazepine (PMID 16538175)
- HSPA1L gene SNP affects the susceptibility to Carbamazepine (PMID 16538175)
- MLN gene SNP affects the susceptibility to Carbamazepine (PMID 16538176)
- Carbamazepine results in decreased phosphorylation of and results in decreased activity of MYL9 protein (PMID 24352538)
- Carbamazepine inhibits the reaction [lipopolysaccharide, Escherichia coli O111 B4 results in increased localization of and results in increased activity of NFKB1 protein] (PMID 10700573)
- Carbamazepine inhibits the reaction [NQO1 protein results in increased reduction of 2,6-Dichloroindophenol] (PMID 29281794)
- NQO1 protein results in increased reduction of and results in decreased glutathionylation of Carbamazepine metabolite (PMID 29281794)
- NQO2 protein results in increased reduction of and results in decreased glutathionylation of Carbamazepine metabolite (PMID 29281794)
- Carbamazepine binds to and results in increased activity of NR1I2 protein (PMID 14977870)
- Carbamazepine inhibits the reaction [lipopolysaccharide, Escherichia coli O111 B4 results in increased localization of and results in increased activity of RELA protein] (PMID 10700573)
- Carbamazepine inhibits the reaction [REST protein results in increased expression of TAC3 mRNA] (PMID 19539370)
- SCN1A gene polymorphism results in decreased susceptibility to Carbamazepine (PMID 18489610)
- SCN1A protein affects the susceptibility to Carbamazepine (PMID 15805193, 18489610)
- SCN9A gene mutant form affects the susceptibility to Carbamazepine (PMID 17145499)
- 2-(4-morpholinyl)-8-phenyl-4H-1-benzopyran-4-one inhibits the reaction [Carbamazepine promotes the reaction [Tretinoin results in increased expression of SLC5A5 protein]] (PMID 20300827)
- Carbamazepine promotes the reaction [Tretinoin results in increased expression of SLC5A5 mRNA] (PMID 20300827)
- Carbamazepine promotes the reaction [Tretinoin results in increased expression of SLC5A5 protein] (PMID 20300827)
- Wortmannin inhibits the reaction [Carbamazepine promotes the reaction [Tretinoin results in increased expression of SLC5A5 protein]] (PMID 20300827)
- TNF gene SNP affects the susceptibility to Carbamazepine (PMID 11294926)

Effects on cell and tissue processes:
- Carbamazepine results in increased CD4-positive, alpha-beta T cell cytokine production, in CD4-Positive T-Lymphocytes, Cells, Cultured (PMID 29644860)
- Carbamazepine results in decreased cell growth, in Monocytes, Cell Line (PMID 25091725)
- Carbamazepine results in increased DNA catabolic process, endonucleolytic, in Liver, Cell Line, Tumor (PMID 36995427)
- [Carbamazepine results in increased DNA catabolic process, endonucleolytic] which results in increased expression of H2AX protein, in Liver, Cell Line, Tumor (PMID 36995427)
- [Carbamazepine co-treated with Sertraline] affects glutathione metabolic process, in Brain, Microvessels, Endothelial Cells, Cells, Cultured (PMID 25656284)
- [[Carbamazepine co-treated with Sertraline] affects glutathione metabolic process] which results in decreased abundance of Glutathione, in Brain, Microvessels, Endothelial Cells, Cells, Cultured (PMID 25656284)
- 1-aminobenzotriazole inhibits the reaction [Carbamazepine results in increased micronucleus organization], in Liver, Cell Line, Tumor (PMID 36995427)
- [6-(4-chlorophenyl)imidazo(2,1-b)(1,3)thiazole-5-carbaldehyde O-(3,4-dichlorobenzyl)oxime results in increased susceptibility to Carbamazepine] which results in increased micronucleus organization, in Hep G2 Cells (PMID 36995427)
- Carbamazepine results in increased micronucleus organization, in Liver, Cell Line, Tumor (PMID 36995427)
- [CYP2B6 protein results in increased susceptibility to Carbamazepine] which results in increased micronucleus organization, in Lung, Cell Line (PMID 36995427)
- Ticlopidine inhibits the reaction [Carbamazepine results in increased micronucleus organization], in Liver, Cell Line, Tumor (PMID 36995427)
- Carbamazepine affects negative regulation of NF-kappaB transcription factor activity, in Breast, Cell Line, Tumor (PMID 24352538)
- ATF6 affects the reaction [[TNF protein co-treated with Carbamazepine] results in increased positive regulation of apoptotic process], in Hep G2 Cells (PMID 24752500)
- Carbamazepine results in increased positive regulation of apoptotic process, in Hep G2 Cells (PMID 24752500)
- DDIT3 affects the reaction [[TNF protein co-treated with Carbamazepine] results in increased positive regulation of apoptotic process], in Hep G2 Cells (PMID 24752500)
- EIF2AK3 affects the reaction [[TNF protein co-treated with Carbamazepine] results in increased positive regulation of apoptotic process], in Hep G2 Cells (PMID 24752500)
- EIF4A1 affects the reaction [[TNF protein co-treated with Carbamazepine] results in increased positive regulation of apoptotic process], in Hep G2 Cells (PMID 24752500)
- ERN1 affects the reaction [[TNF protein co-treated with Carbamazepine] results in increased positive regulation of apoptotic process], in Hep G2 Cells (PMID 24752500)
- NFE2L2 protein inhibits the reaction [[TNF protein co-treated with Carbamazepine] results in increased positive regulation of apoptotic process], in Hep G2 Cells (PMID 24752500)
- salubrinal inhibits the reaction [[TNF protein co-treated with Carbamazepine] results in increased positive regulation of apoptotic process], in Hep G2 Cells (PMID 24752500)
- TNF protein promotes the reaction [Carbamazepine results in increased positive regulation of apoptotic process], in Hep G2 Cells (PMID 24752500)
- Tunicamycin inhibits the reaction [[TNF protein co-treated with Carbamazepine] results in increased positive regulation of apoptotic process], in Hep G2 Cells (PMID 24752500)
- Carbamazepine results in increased positive regulation of CD4-positive, alpha-beta T cell proliferation, in CD4-Positive T-Lymphocytes, Cells, Cultured (PMID 29644860)
- Acetylcysteine inhibits the reaction [[Carbamazepine co-treated with Sertraline] results in increased positive regulation of cell death], in Brain, Microvessels, Endothelial Cells, Cells, Cultured (PMID 25656284)
- Carbamazepine affects positive regulation of cell death, in Hep G2 Cells (PMID 23397584)
- [Carbamazepine co-treated with Sertraline] results in increased positive regulation of cell death, in Brain, Microvessels, Endothelial Cells, Cells, Cultured (PMID 25656284)
- [Carbamazepine co-treated with Sertraline] results in increased positive regulation of cell death, in HEK293 Cells (PMID 25656284)
- CYP3A4 protein promotes the reaction [[Carbamazepine co-treated with Sertraline] results in increased positive regulation of cell death], in HEK293 Cells (PMID 25656284)
- Glutathione inhibits the reaction [[Carbamazepine co-treated with Sertraline] results in increased positive regulation of cell death], in Brain, Microvessels, Endothelial Cells, Cells, Cultured (PMID 25656284)
- Ketoconazole inhibits the reaction [[Carbamazepine co-treated with Sertraline] results in increased positive regulation of cell death], in HEK293 Cells (PMID 25656284)
- [Carbamazepine co-treated with Sertraline] results in increased positive regulation of neuron death, in Fetus, Brain, Dopaminergic Neurons, Cells, Cultured (PMID 25656284)
- [Carbamazepine co-treated with Sertraline] results in increased positive regulation of nitric oxide biosynthetic process, in Fetus, Brain, Dopaminergic Neurons, Cells, Cultured (PMID 25656284)
- [Carbamazepine co-treated with Sertraline] results in increased positive regulation of nitric oxide biosynthetic process, in Brain, Microvessels, Endothelial Cells, Cells, Cultured (PMID 25656284)
- COMT protein inhibits the reaction [Carbamazepine metabolite results in increased protein modification process], in Liver, Microsomes (PMID 8723729)
- EPHX1 protein inhibits the reaction [Carbamazepine metabolite results in increased protein modification process], in Liver, Microsomes (PMID 8723729)
- Carbamazepine results in increased xenobiotic metabolic process (PMID 25745819)
- Carbamazepine results in increased xenobiotic metabolic process, in Liver, Cell Line, Tumor (PMID 35597399)
- [Carbamazepine results in increased xenobiotic metabolic process] which results in increased metabolism of perampanel, in Liver, Cell Line, Tumor (PMID 35597399)
- [Carbamazepine results in increased xenobiotic metabolic process] which results in increased metabolism of stiripentol, in Liver, Cell Line, Tumor (PMID 35597399)
